24-Hydroxy-beta-amyrin (cpd20979) in ModelSEED biochemistry

formula C30H50O2, charge 0, mass 442.0; SMILES CC1(C)CC[C@]2(C)CC[C@]3(C)C(=CC[C@@H]4[C@@]5(C)CC[C@H](O)[C@](C)(CO)[C@@H]5CC[C@]43C)[C@@H]2C1; InChIKey NTWLPZMPTFQYQI-FLZFTVBESA-N

Synonyms: (3beta)-olean-12-ene-3,24-diol; 3beta,24-dihydroxyolean-12-ene; Olean-12-ene-3beta,24-diol; olean-12-ene-3beta,24-diol

KEGG C19732; MetaCyc CPD-7608; ChEBI 62459

Formed in:
- O2 + beta-Amyrin + AH2 <=> H2O + A + 24-Hydroxy-beta-amyrin (rxn16446, EC 1.14.99.43)
- O2 + beta-Amyrin + Donor-H2 <=> H2O + 24-Hydroxy-beta-amyrin + Acceptor (rxn24599, EC 1.14.99.43)
- O2 + beta-Amyrin + Reduced flavin <=> H2O + H+ + Flavin + 24-Hydroxy-beta-amyrin (rxn43600, EC 1.14.14.134)
- O2 + beta-amyrin + reduced [NADPH--hemoprotein reductase] <=> H2O + H+ + 24-Hydroxy-beta-amyrin + oxidized [NADPH--hemoprotein reductase] (rxn49987)
Consumed in:
- NADPH + O2 + H+ + 24-Hydroxy-beta-amyrin => H2O + NADP + Soyasapogenol B (rxn24602, EC 1.14.13.-)
- O2 + 24-Hydroxy-beta-amyrin + Reduced flavin <=> H2O + H+ + Soyasapogenol B + Flavin (rxn46352)